Complex: High-throughput cluster 62
Organism: Saccharomyces cerevisiae S288C
Source: YHTP2008, clusters from affinity purification and mass spectrometry

Subunits:
1. FYV11
2. GIM3
3. GIM4
4. GIM5
5. PAC10
6. PFD1
7. YKE2

Related known complex: Gim complexes